caspase cascade in apoptosis

Organism: Homo sapiens
Source: BioCarta (as imported by the Pathway Interaction Database) caspasepathway

Outcomes:
- degradation: activated by: Caspase 3 (active) (CASP3)

Steps (the source gives no order; links and order are inferred where one step's product is used by another):

Step 1. Transport
Equation: ccpii (GZMB) [extracellular region] => ccpii (GZMB) [cytoplasm]
Catalyst: Perforin (PRF1)
Followed by: step 5, step 2, step 3

Step 2.
Equation: Caspase 7 (CASP7) => Caspase 7 (active) (CASP7)
Catalyst: ccpii (GZMB) [cytoplasm]
Followed by: degradation

Step 3.
Equation: Caspase 10 (CASP10) => Caspase 10 (active) (CASP10)
Catalyst: ccpii (GZMB) [cytoplasm]
Followed by: step 4

Step 4.
Equation: Caspase 3 (CASP3) => Caspase 3 (active) (CASP3)
Catalyst: Caspase 10 (active) (CASP10)

Step 5.
Equation: Caspase 3 (CASP3) => Caspase 3 (active) (CASP3)
Catalyst: ccpii (GZMB) [cytoplasm]

Step 6.
Equation: Caspase 6 (CASP6) => Caspase 6 (active) (CASP6)
Catalyst: Caspase 3 (active) (CASP3)
Followed by: step 7, degradation

Step 7.
Equation: Lamin A/C/Lamin B1/Lamin B2 => Lamin A/C/Lamin B1/Lamin B2
Catalyst: Caspase 6 (active) (CASP6)
Where:
  Lamin A/C/Lamin B1/Lamin B2 = complex of Lamin B1 (cleaved) (LMNB1), Lamin B2 (LMNB2), Lamin A/C (LMNA)
Followed by: step 8

Step 8.
Equation: Lamin A/C/Lamin B1/Lamin B2 => Lamin A/C/Lamin B1/Lamin B2
Catalyst: Caspase 2 (CASP2)
Followed by: step 7

Step 9.
Equation: Caspase 7 (CASP7) => Caspase 7 (active) (CASP7)
Catalyst: Apaf-1/Caspase 9 {active}
Where:
  Apaf-1/Caspase 9 {active} = complex of Caspase 9 (CASP9), Apaf-1 (APAF1)
Followed by: degradation

Step 10.
Equation: interleukin 1beta-converting endopeptidase (CASP1) => Caspase 1 (active) (CASP1)
Catalyst: Caspase 4 (CASP4)
Followed by: step 11

Step 11.
Equation: Caspase 3 (CASP3) => Caspase 3 (active) (CASP3)
Catalyst: Caspase 1 (active) (CASP1)

Step 12.
Equation: D4-GDI (ARHGDIB) => D4-GDI (ARHGDIB) [cytoplasm]
Catalyst: Caspase 3 (active) (CASP3)

Step 13.
Equation: Caspase 8 (CASP8) => Caspase 8 (CASP8) {inactive}
Catalyst: CRMA

Step 14.
Equation: Caspase 3 (CASP3) => Caspase 3 (CASP3) {inactive}
Catalyst: XIAP/cIAP1/cIAP
Where:
  XIAP/cIAP1/cIAP = complex of cIAP (BIRC3), XIAP, cIAP1 (BIRC2)

Step 15.
Equation: Apaf-1/Caspase 9 => Apaf-1/Caspase 9 {inactive}
Catalyst: XIAP/cIAP1/cIAP
Where:
  Apaf-1/Caspase 9 = complex of Caspase 9 (CASP9), Apaf-1 (APAF1)
  Apaf-1/Caspase 9 {inactive} = complex of Caspase 9 (CASP9), Apaf-1 (APAF1)

Step 16.
Equation: ADPRT (PARP1) => ADPRT (cleaved)
Catalyst: Caspase 3 (active) (CASP3)

Step 17.
Equation: interleukin 1beta-converting endopeptidase (CASP1) => interleukin 1beta-converting endopeptidase (CASP1) {inactive}
Catalyst: CRMA

Step 18.
Equation: SREBP1 (SREBF1) => SREBF1 (cleaved)
Catalyst: Caspase 3 (active) (CASP3)

Step 19.
Equation: Caspase 3 (CASP3) => Caspase 3 (active) (CASP3)
Catalyst: Caspase 8 (active) (CASP8)

Step 20.
Equation: Caspase 7 (CASP7) => Caspase 7 (CASP7) {inactive}
Catalyst: XIAP/cIAP1/cIAP

Step 21.
Equation: AP-24 => AP-24 (cleaved)
Catalyst: Caspase 3 (active) (CASP3)

Members (21): APAF1, ARHGDIB, BIRC2, BIRC3, CASP1, CASP10, CASP2, CASP3, CASP4, CASP6, CASP7, CASP8, CASP9, GZMB, LMNA, LMNB1, LMNB2, PARP1, PRF1, SREBF1, XIAP